A KEGG ortholog group

[Functional classification]
* KEGG Orthology (KO) > Brite Hierarchies > Protein families: genetic information processing > Ribosome biogenesis
* Enzymes > 5. Isomerases > 5.6  Isomerases altering macromolecular conformation > 5.6.2  Enzymes altering nucleic acid conformation > 5.6.2.7  DEAD-box RNA helicase
* Ribosome biogenesis > Eukaryotic type > 90S particles > Helicases

The ortholog described above: ATP-dependent RNA helicase DDX52/ROK1
KEGG ortholog K14779
Symbol: DDX52, ROK1
EC: 5.6.2.7

[Genes in model organisms]
* Homo sapiens (human): DDX52
* Mus musculus (house mouse): Ddx52
* Drosophila melanogaster (fruit fly): ais
* Caenorhabditis elegans (nematode): ddx-52
* Saccharomyces cerevisiae (budding yeast): ROK1
* Arabidopsis thaliana (thale cress): AT3G09720
* Rattus norvegicus (rat): Ddx52
* Danio rerio (zebrafish): ddx52
* Schizosaccharomyces pombe (fission yeast): rok1
* Oryza sativa japonica (Japanese rice): OsJ_25369

[Cross-references]
* COG: COG0513
* GO: 0003724

[References]
* Oh JY and Kim J. ATP hydrolysis activity of the DEAD box protein Rok1p is required for in vivo ROK1 function. Nucleic Acids Res 27:2753-9 (1999) doi:10.1093/nar/27.13.2753
